2-(4-morpholinyl)-8-phenyl-4H-1-benzopyran-4-one (part 3 of 10)
Homo sapiens, Comparative Toxicogenomics Database, MeSH C085911

- 2-(4-morpholinyl)-8-phenyl-4H-1-benzopyran-4-one inhibits the reaction [Selenium inhibits the reaction [nickel sulfate results in increased expression of CASP9 protein]] (PMID 34612572)
- 2-(4-morpholinyl)-8-phenyl-4H-1-benzopyran-4-one inhibits the reaction [Simvastatin results in decreased activity of CASP9 protein] (PMID 12438947)
- 2-(4-morpholinyl)-8-phenyl-4H-1-benzopyran-4-one inhibits the reaction [tormentic acid inhibits the reaction [Oxygen deficiency results in increased cleavage of CASP9 protein]] (PMID 32298737)
- 2-(4-morpholinyl)-8-phenyl-4H-1-benzopyran-4-one promotes the reaction [Doxorubicin results in increased cleavage of CASP9 protein] (PMID 20856197)
- 2-(4-morpholinyl)-8-phenyl-4H-1-benzopyran-4-one promotes the reaction [morusin results in increased cleavage of CASP9 protein] (PMID 33035517)
- 2-(4-morpholinyl)-8-phenyl-4H-1-benzopyran-4-one promotes the reaction [Oxygen deficiency results in increased cleavage of CASP9 protein] (PMID 32298737)
- 2-(4-morpholinyl)-8-phenyl-4H-1-benzopyran-4-one promotes the reaction [pachastrissamine analog results in increased cleavage of CASP9 protein] (PMID 35123989)
- 2-(4-morpholinyl)-8-phenyl-4H-1-benzopyran-4-one promotes the reaction [ZH-2 compound results in increased cleavage of CASP9 protein] (PMID 32877639)
- TP53 protein promotes the reaction [2-(4-morpholinyl)-8-phenyl-4H-1-benzopyran-4-one promotes the reaction [Doxorubicin results in increased cleavage of CASP9 protein]] (PMID 20856197)
- 2-(4-morpholinyl)-8-phenyl-4H-1-benzopyran-4-one inhibits the reaction [arsenite results in decreased expression of CAT protein] (PMID 22040890)
- 2-(4-morpholinyl)-8-phenyl-4H-1-benzopyran-4-one inhibits the reaction [spiraeoside inhibits the reaction [Glucose results in increased activity of CAT protein]] (PMID 32602595)
- 2-(4-morpholinyl)-8-phenyl-4H-1-benzopyran-4-one inhibits the reaction [CCL11 protein results in increased expression of ITGAM protein] (PMID 11980903)
- 2-(4-morpholinyl)-8-phenyl-4H-1-benzopyran-4-one inhibits the reaction [[Cadmium Chloride results in increased abundance of Cadmium] which results in increased secretion of CCL2 protein] (PMID 33075233)
- 2-(4-morpholinyl)-8-phenyl-4H-1-benzopyran-4-one inhibits the reaction [Digitoxin inhibits the reaction [IL1B protein results in increased expression of CCL2 protein]] (PMID 19446813)
- 2-(4-morpholinyl)-8-phenyl-4H-1-benzopyran-4-one inhibits the reaction [TNF protein results in increased expression of CCL2 protein] (PMID 16794257)
- 2-(4-morpholinyl)-8-phenyl-4H-1-benzopyran-4-one inhibits the reaction [Acetylcysteine results in increased expression of CCN1 protein] (PMID 21055460)
- 2-(4-morpholinyl)-8-phenyl-4H-1-benzopyran-4-one analog inhibits the reaction [TGFB1 protein results in increased expression of CCN2 protein] (PMID 26054450)
- 2-(4-morpholinyl)-8-phenyl-4H-1-benzopyran-4-one inhibits the reaction [deoxynivalenol results in increased expression of CCNB1 mRNA] (PMID 34677630)
- 2-(4-morpholinyl)-8-phenyl-4H-1-benzopyran-4-one promotes the reaction [ZH-2 compound results in decreased expression of CCNB1 protein] (PMID 32877639)
- 2-(4-morpholinyl)-8-phenyl-4H-1-benzopyran-4-one inhibits the reaction [Resveratrol results in increased expression of CCND1 mRNA] (PMID 14750165)
- 2-(4-morpholinyl)-8-phenyl-4H-1-benzopyran-4-one inhibits the reaction [Sirolimus results in increased expression of CCND1 protein] (PMID 19661225)
- 2-(4-morpholinyl)-8-phenyl-4H-1-benzopyran-4-one inhibits the reaction [Temozolomide results in increased expression of CCND1 mRNA] (PMID 31758290)
- 2-(4-morpholinyl)-8-phenyl-4H-1-benzopyran-4-one inhibits the reaction [Tetrachlorodibenzodioxin results in increased expression of CCND1 protein] (PMID 27312872)
- 2-(4-morpholinyl)-8-phenyl-4H-1-benzopyran-4-one promotes the reaction [leptin (116-130) results in decreased expression of CCND1 mRNA] (PMID 31499123)
- 2-(4-morpholinyl)-8-phenyl-4H-1-benzopyran-4-one inhibits the reaction [IL2 protein results in increased expression of CCND2 mRNA] (PMID 15778701)
- 2-(4-morpholinyl)-8-phenyl-4H-1-benzopyran-4-one inhibits the reaction [IL2 protein results in increased expression of CCND2 protein] (PMID 15778701)
- [Sirolimus co-treated with 2-(4-morpholinyl)-8-phenyl-4H-1-benzopyran-4-one] inhibits the reaction [IL2 protein results in increased expression of CCND2 protein] (PMID 15778701)
- 2-(4-morpholinyl)-8-phenyl-4H-1-benzopyran-4-one inhibits the reaction [IL2 protein results in increased expression of CCND3 mRNA] (PMID 15778701)
- 2-(4-morpholinyl)-8-phenyl-4H-1-benzopyran-4-one inhibits the reaction [IL2 protein results in increased expression of CCND3 protein] (PMID 15778701)
- [Sirolimus co-treated with 2-(4-morpholinyl)-8-phenyl-4H-1-benzopyran-4-one] inhibits the reaction [IL2 protein results in increased expression of CCND3 protein] (PMID 15778701)
- 2-(4-morpholinyl)-8-phenyl-4H-1-benzopyran-4-one inhibits the reaction [Silicon Dioxide results in increased expression of CCR2 protein] (PMID 26163174)
- 2-(4-morpholinyl)-8-phenyl-4H-1-benzopyran-4-one promotes the reaction [nano-diamino-tetrac results in decreased expression of CD274 mRNA] (PMID 29960019)
- 2-(4-morpholinyl)-8-phenyl-4H-1-benzopyran-4-one promotes the reaction [nano-diamino-tetrac results in decreased expression of CD274 protein] (PMID 29960019)
- nano-diamino-tetrac promotes the reaction [2-(4-morpholinyl)-8-phenyl-4H-1-benzopyran-4-one results in increased expression of CD274 protein] (PMID 29960019)
- 2-(4-morpholinyl)-8-phenyl-4H-1-benzopyran-4-one inhibits the reaction [[Methionine deficiency co-treated with Choline deficiency] results in increased expression of CD36 mRNA] (PMID 25712622)
- 2-(4-morpholinyl)-8-phenyl-4H-1-benzopyran-4-one inhibits the reaction [Oxygen deficiency results in increased expression of CD36 mRNA] (PMID 19640849)
- 2-(4-morpholinyl)-8-phenyl-4H-1-benzopyran-4-one inhibits the reaction [TNF protein results in increased activity of CD38 protein] (PMID 22556157)
- 2-(4-morpholinyl)-8-phenyl-4H-1-benzopyran-4-one inhibits the reaction [TNF protein results in increased expression of CD38 mRNA] (PMID 22556157)
- 2-(4-morpholinyl)-8-phenyl-4H-1-benzopyran-4-one inhibits the reaction [CXCL8 protein promotes the reaction [[sodium arsenite results in increased abundance of Arsenic] which results in increased expression of CD44 protein]] (PMID 33396024)
- 2-(4-morpholinyl)-8-phenyl-4H-1-benzopyran-4-one inhibits the reaction [[sodium arsenite results in increased abundance of Arsenic] which results in increased expression of CD44 protein] (PMID 33396024)
- 2-(4-morpholinyl)-8-phenyl-4H-1-benzopyran-4-one promotes the reaction [ZH-2 compound results in decreased expression of CDC25C protein] (PMID 32877639)
- 2-(4-morpholinyl)-8-phenyl-4H-1-benzopyran-4-one promotes the reaction [Benzalkonium Compounds results in decreased expression of CDC6 protein] (PMID 36725023)
- 2-(4-morpholinyl)-8-phenyl-4H-1-benzopyran-4-one promotes the reaction [Cetylpyridinium results in decreased expression of CDC6 protein] (PMID 36725023)
- 2-(4-morpholinyl)-8-phenyl-4H-1-benzopyran-4-one inhibits the reaction [bisphenol A results in decreased expression of CDH1 protein] (PMID 26363213)
- 2-(4-morpholinyl)-8-phenyl-4H-1-benzopyran-4-one inhibits the reaction [Cadmium Chloride results in decreased expression of CDH1 protein] (PMID 25118938)
- 2-(4-morpholinyl)-8-phenyl-4H-1-benzopyran-4-one inhibits the reaction [CXCL8 protein promotes the reaction [[sodium arsenite results in increased abundance of Arsenic] which results in decreased expression of CDH1 protein]] (PMID 33396024)
- 2-(4-morpholinyl)-8-phenyl-4H-1-benzopyran-4-one inhibits the reaction [cyanoginosin LR results in decreased expression of CDH1 protein] (PMID 27856280)
- 2-(4-morpholinyl)-8-phenyl-4H-1-benzopyran-4-one inhibits the reaction [[sodium arsenite results in increased abundance of Arsenic] which results in decreased expression of CDH1 mRNA] (PMID 33396024, 39818140)
- 2-(4-morpholinyl)-8-phenyl-4H-1-benzopyran-4-one inhibits the reaction [[sodium arsenite results in increased abundance of Arsenic] which results in decreased expression of CDH1 protein] (PMID 33396024, 39818140)
- 2-(4-morpholinyl)-8-phenyl-4H-1-benzopyran-4-one inhibits the reaction [Tetradecanoylphorbol Acetate results in decreased expression of CDH1 protein] (PMID 25656647)
- 2-(4-morpholinyl)-8-phenyl-4H-1-benzopyran-4-one inhibits the reaction [TGFB1 protein results in decreased expression of CDH1 protein] (PMID 30609689)
- 2-(4-morpholinyl)-8-phenyl-4H-1-benzopyran-4-one inhibits the reaction [bisphenol A results in increased expression of CDH2 protein] (PMID 24997338)
- 2-(4-morpholinyl)-8-phenyl-4H-1-benzopyran-4-one inhibits the reaction [Estradiol results in increased expression of CDH2 protein] (PMID 24997338)
- 2-(4-morpholinyl)-8-phenyl-4H-1-benzopyran-4-one inhibits the reaction [[sodium arsenite results in increased abundance of Arsenic] which results in increased expression of CDH2 mRNA] (PMID 39818140)
- 2-(4-morpholinyl)-8-phenyl-4H-1-benzopyran-4-one inhibits the reaction [[sodium arsenite results in increased abundance of Arsenic] which results in increased expression of CDH2 protein] (PMID 39818140)
- 2-(4-morpholinyl)-8-phenyl-4H-1-benzopyran-4-one inhibits the reaction [TGFB1 protein results in increased expression of CDH2 protein] (PMID 30609689)
- 2-(4-morpholinyl)-8-phenyl-4H-1-benzopyran-4-one inhibits the reaction [deoxynivalenol results in increased expression of CDK1 mRNA] (PMID 34677630)
- 2-(4-morpholinyl)-8-phenyl-4H-1-benzopyran-4-one promotes the reaction [ZH-2 compound results in decreased expression of CDK1 protein] (PMID 32877639)
- 2-(4-morpholinyl)-8-phenyl-4H-1-benzopyran-4-one affects the reaction [1-Methyl-4-phenylpyridinium affects the expression of CDK16 mRNA] (PMID 12710931)
- 2-(4-morpholinyl)-8-phenyl-4H-1-benzopyran-4-one inhibits the reaction [Trichloroethylene results in increased expression of CDK2 protein] (PMID 34896440)
- 2-(4-morpholinyl)-8-phenyl-4H-1-benzopyran-4-one inhibits the reaction [Tetrachlorodibenzodioxin results in increased expression of CDK4 protein] (PMID 27312872)
- 2-(4-morpholinyl)-8-phenyl-4H-1-benzopyran-4-one inhibits the reaction [deoxynivalenol results in increased expression of CDKN1A mRNA] (PMID 34677630)
- 2-(4-morpholinyl)-8-phenyl-4H-1-benzopyran-4-one inhibits the reaction [Tetrachlorodibenzodioxin results in decreased expression of CDKN1A protein] (PMID 27312872)
- 2-(4-morpholinyl)-8-phenyl-4H-1-benzopyran-4-one promotes the reaction [Arsenic Trioxide results in increased expression of CDKN1A mRNA] (PMID 25791921)
- 2-(4-morpholinyl)-8-phenyl-4H-1-benzopyran-4-one promotes the reaction [Arsenic Trioxide results in increased expression of CDKN1A protein] (PMID 25791921)
- 2-(4-morpholinyl)-8-phenyl-4H-1-benzopyran-4-one promotes the reaction [Cycloheximide results in decreased expression of CDKN1A protein] (PMID 26687534)
- 2-(4-morpholinyl)-8-phenyl-4H-1-benzopyran-4-one promotes the reaction [leptin (116-130) results in increased expression of CDKN1A mRNA] (PMID 31499123)
- 2-(4-morpholinyl)-8-phenyl-4H-1-benzopyran-4-one promotes the reaction [[Resveratrol co-treated with Clofarabine] results in decreased expression of CDKN1A protein] (PMID 23146690)
- 2-(4-morpholinyl)-8-phenyl-4H-1-benzopyran-4-one promotes the reaction [ZH-2 compound results in increased expression of CDKN1A protein] (PMID 32877639)
- [Decitabine co-treated with 2-(4-morpholinyl)-8-phenyl-4H-1-benzopyran-4-one co-treated with Sirolimus] results in increased expression of CDKN1B mRNA (PMID 18622747)
- [Resveratrol co-treated with 2-(4-morpholinyl)-8-phenyl-4H-1-benzopyran-4-one] results in increased expression of CDKN1B protein (PMID 21179458)
- 2-(4-morpholinyl)-8-phenyl-4H-1-benzopyran-4-one affects the reaction [1-Methyl-4-phenylpyridinium affects the expression of CDKN2A mRNA] (PMID 12710931)
- 2-(4-morpholinyl)-8-phenyl-4H-1-benzopyran-4-one affects the reaction [1-Methyl-4-phenylpyridinium affects the expression of CDKN2D mRNA] (PMID 12710931)
- 2-(4-morpholinyl)-8-phenyl-4H-1-benzopyran-4-one inhibits the reaction [[Methionine deficiency co-treated with Choline deficiency] results in decreased expression of CEBPA mRNA] (PMID 25712622)
- 2-(4-morpholinyl)-8-phenyl-4H-1-benzopyran-4-one inhibits the reaction [[Methionine deficiency co-treated with Choline deficiency] results in increased expression of CEBPB mRNA] (PMID 25712622)
- 2-(4-morpholinyl)-8-phenyl-4H-1-benzopyran-4-one inhibits the reaction [CGP 12177 results in increased activity of CFTR protein] (PMID 15563584)
- 2-(4-morpholinyl)-8-phenyl-4H-1-benzopyran-4-one inhibits the reaction [27-hydroxycholesterol results in decreased expression of CGB1 protein] (PMID 38180513)
- 2-(4-morpholinyl)-8-phenyl-4H-1-benzopyran-4-one inhibits the reaction [[PNU-282987 binds to and results in increased activity of CHRNA7 protein] which results in decreased susceptibility to Okadaic Acid] (PMID 21715663)
- 2-(4-morpholinyl)-8-phenyl-4H-1-benzopyran-4-one inhibits the reaction [[5-iodo-3-(2-azetidinylmethoxy)pyridine binds to and results in increased activity of CHRNB2 protein] which results in decreased susceptibility to Okadaic Acid] (PMID 21715663)
- 2-(4-morpholinyl)-8-phenyl-4H-1-benzopyran-4-one inhibits the reaction [Lipopolysaccharides results in increased phosphorylation of CHUK protein] (PMID 18789402)
- 2-(4-morpholinyl)-8-phenyl-4H-1-benzopyran-4-one inhibits the reaction [Acrolein results in increased expression of CLDN1 protein] (PMID 38142011)
- 2-(4-morpholinyl)-8-phenyl-4H-1-benzopyran-4-one inhibits the reaction [Acrolein results in increased expression of CLDN5 mRNA] (PMID 20525806)
- 2-(4-morpholinyl)-8-phenyl-4H-1-benzopyran-4-one inhibits the reaction [Dexamethasone inhibits the reaction [sodium bisulfide results in decreased expression of CLDN5 protein]] (PMID 32404561)
- 2-(4-morpholinyl)-8-phenyl-4H-1-benzopyran-4-one inhibits the reaction [lead acetate results in decreased expression of CLDN5 protein] (PMID 24200059)
- 2-(4-morpholinyl)-8-phenyl-4H-1-benzopyran-4-one inhibits the reaction [nickel monoxide analog results in increased expression of COL1A2 protein] (PMID 33895847)
- 2-(4-morpholinyl)-8-phenyl-4H-1-benzopyran-4-one inhibits the reaction [cobaltiprotoporphyrin results in increased expression of COX4I1 protein] (PMID 24041027)
- 2-(4-morpholinyl)-8-phenyl-4H-1-benzopyran-4-one inhibits the reaction [tricarbonylchloro(glycinato)ruthenium(II) results in increased expression of COX4I1 protein] (PMID 24041027)
- 2-(4-morpholinyl)-8-phenyl-4H-1-benzopyran-4-one inhibits the reaction [[Gallic Acid co-treated with gallocatechol co-treated with epigallocatechin gallate co-treated with epicatechin gallate] inhibits the reaction [Hydrogen Peroxide results in decreased phosphorylation of CREB1 protein]] (PMID 29061316)
- 2-(4-morpholinyl)-8-phenyl-4H-1-benzopyran-4-one inhibits the reaction [KMUP 1 results in increased phosphorylation of CREB1 protein] (PMID 19962417)
- 2-(4-morpholinyl)-8-phenyl-4H-1-benzopyran-4-one inhibits the reaction [Cadmium results in increased expression of and results in increased activity of CTNNB1 protein] (PMID 22884995)
- 2-(4-morpholinyl)-8-phenyl-4H-1-benzopyran-4-one inhibits the reaction [DEFA1 protein results in decreased phosphorylation of and results in increased activity of CTNNB1 protein] (PMID 19814765)
- 2-(4-morpholinyl)-8-phenyl-4H-1-benzopyran-4-one inhibits the reaction [DEFA2 protein results in decreased phosphorylation of and results in increased activity of CTNNB1 protein] (PMID 19814765)
- 2-(4-morpholinyl)-8-phenyl-4H-1-benzopyran-4-one inhibits the reaction [sodium arsenite affects the localization of CTNNB1 protein] (PMID 22859221)
- 2-(4-morpholinyl)-8-phenyl-4H-1-benzopyran-4-one inhibits the reaction [[sodium arsenite results in increased abundance of Arsenic] which results in decreased phosphorylation of and results in decreased ubiquitination of CTNNB1 protein] (PMID 39818140)
- 2-(4-morpholinyl)-8-phenyl-4H-1-benzopyran-4-one inhibits the reaction [[sodium arsenite results in increased abundance of Arsenic] which results in increased expression of and affects the localization of CTNNB1 protein] (PMID 39818140)
- 2-(4-morpholinyl)-8-phenyl-4H-1-benzopyran-4-one inhibits the reaction [Temozolomide results in decreased phosphorylation of CTNNB1 protein] (PMID 31758290)
- 2-(4-morpholinyl)-8-phenyl-4H-1-benzopyran-4-one promotes the reaction [celastrol results in decreased expression of CTNNB1 protein] (PMID 31715269)
- 2-(4-morpholinyl)-8-phenyl-4H-1-benzopyran-4-one promotes the reaction [sodium arsenite results in decreased expression of CTNNB1 protein] (PMID 23219847)
- 2-(4-morpholinyl)-8-phenyl-4H-1-benzopyran-4-one results in decreased expression of and affects the localization of CTNNB1 protein (PMID 39818140)
- 2-(4-morpholinyl)-8-phenyl-4H-1-benzopyran-4-one results in increased phosphorylation of and results in increased ubiquitination of CTNNB1 protein (PMID 39818140)
- [Tamoxifen co-treated with 2-(4-morpholinyl)-8-phenyl-4H-1-benzopyran-4-one] affects the localization of CTNNB1 protein (PMID 22046442)
- 2-(4-morpholinyl)-8-phenyl-4H-1-benzopyran-4-one affects the localization of and results in increased activity of CTSB protein (PMID 12663669)
- 2-(4-morpholinyl)-8-phenyl-4H-1-benzopyran-4-one inhibits the reaction [2,2',4,6,6'-pentachlorobiphenyl results in increased expression of CXCL8 mRNA] (PMID 16611624)
- 2-(4-morpholinyl)-8-phenyl-4H-1-benzopyran-4-one inhibits the reaction [cobaltous chloride results in increased expression of CXCL8 mRNA] (PMID 17082639)
- 2-(4-morpholinyl)-8-phenyl-4H-1-benzopyran-4-one inhibits the reaction [cobaltous chloride results in increased secretion of CXCL8 protein] (PMID 17082639)
- 2-(4-morpholinyl)-8-phenyl-4H-1-benzopyran-4-one inhibits the reaction [CXCL8 protein promotes the reaction [[sodium arsenite results in increased abundance of Arsenic] which results in increased expression of SNAI1 protein]] (PMID 33396024)
- 2-(4-morpholinyl)-8-phenyl-4H-1-benzopyran-4-one inhibits the reaction [CXCL8 protein promotes the reaction [[sodium arsenite results in increased abundance of Arsenic] which results in increased expression of SNAI2 protein]] (PMID 33396024)
- 2-(4-morpholinyl)-8-phenyl-4H-1-benzopyran-4-one inhibits the reaction [CXCL8 protein promotes the reaction [[sodium arsenite results in increased abundance of Arsenic] which results in increased expression of TWIST1 protein]] (PMID 33396024)
- 2-(4-morpholinyl)-8-phenyl-4H-1-benzopyran-4-one inhibits the reaction [CXCL8 protein promotes the reaction [[sodium arsenite results in increased abundance of Arsenic] which results in increased expression of VIM protein]] (PMID 33396024)
- 2-(4-morpholinyl)-8-phenyl-4H-1-benzopyran-4-one inhibits the reaction [CXCL8 protein results in increased phosphorylation of RPS6 protein] (PMID 17606477)
- 2-(4-morpholinyl)-8-phenyl-4H-1-benzopyran-4-one inhibits the reaction [Particulate Matter results in increased secretion of CXCL8 protein] (PMID 27295300)
- 2-(4-morpholinyl)-8-phenyl-4H-1-benzopyran-4-one inhibits the reaction [Poly I-C results in increased secretion of CXCL8 protein] (PMID 20932985)
- 2-(4-morpholinyl)-8-phenyl-4H-1-benzopyran-4-one inhibits the reaction [TNF protein results in increased expression of CXCL8 protein] (PMID 16794257)
- 2-(4-morpholinyl)-8-phenyl-4H-1-benzopyran-4-one inhibits the reaction [Vehicle Emissions results in increased secretion of CXCL8 protein] (PMID 27295300)
- 2-(4-morpholinyl)-8-phenyl-4H-1-benzopyran-4-one inhibits the reaction [euscaphic acid inhibits the reaction [Oxygen deficiency results in increased expression of CYCS protein]] (PMID 32298737)
- 2-(4-morpholinyl)-8-phenyl-4H-1-benzopyran-4-one inhibits the reaction [Oxygen deficiency results in increased expression of CYCS protein] (PMID 32298737)
- 2-(4-morpholinyl)-8-phenyl-4H-1-benzopyran-4-one inhibits the reaction [Selenium inhibits the reaction [nickel sulfate results in increased expression of CYCS protein]] (PMID 34612572)
- 2-(4-morpholinyl)-8-phenyl-4H-1-benzopyran-4-one inhibits the reaction [tormentic acid inhibits the reaction [Oxygen deficiency results in increased expression of CYCS protein]] (PMID 32298737)
- 2-(4-morpholinyl)-8-phenyl-4H-1-benzopyran-4-one inhibits the reaction [LEP protein results in increased expression of CYP19A1 mRNA] (PMID 28571770)
- 2-(4-morpholinyl)-8-phenyl-4H-1-benzopyran-4-one inhibits the reaction [LEP protein results in increased expression of CYP19A1 protein] (PMID 28571770)
- 2-(4-morpholinyl)-8-phenyl-4H-1-benzopyran-4-one inhibits the reaction [o,p'-DDT results in increased expression of CYP19A1 protein] (PMID 20678559)
- 2-(4-morpholinyl)-8-phenyl-4H-1-benzopyran-4-one inhibits the reaction [Dinoprostone results in increased expression of CYP1B1 mRNA] (PMID 20093341)
- 2-(4-morpholinyl)-8-phenyl-4H-1-benzopyran-4-one inhibits the reaction [Dinoprostone results in increased expression of CYP1B1 protein] (PMID 20093341)
- 2-(4-morpholinyl)-8-phenyl-4H-1-benzopyran-4-one affects the reaction [1-Methyl-4-phenylpyridinium affects the expression of DAG1 mRNA] (PMID 12710931)
- 2-(4-morpholinyl)-8-phenyl-4H-1-benzopyran-4-one inhibits the reaction [Curcumin results in increased expression of DDIT3 mRNA] (PMID 17171638)
- 2-(4-morpholinyl)-8-phenyl-4H-1-benzopyran-4-one inhibits the reaction [Curcumin results in increased expression of DDIT3 protein] (PMID 17171638)
- 2-(4-morpholinyl)-8-phenyl-4H-1-benzopyran-4-one inhibits the reaction [cobaltous chloride results in increased expression of DDIT4 mRNA] (PMID 17307335)
- 2-(4-morpholinyl)-8-phenyl-4H-1-benzopyran-4-one inhibits the reaction [cobaltous chloride results in increased expression of DDIT4 protein] (PMID 17307335)
- 2-(4-morpholinyl)-8-phenyl-4H-1-benzopyran-4-one inhibits the reaction [Oxygen deficiency results in increased expression of DDIT4 mRNA] (PMID 17307335)
- 2-(4-morpholinyl)-8-phenyl-4H-1-benzopyran-4-one inhibits the reaction [Oxygen deficiency results in increased expression of DDIT4 protein] (PMID 17307335)
- 2-(4-morpholinyl)-8-phenyl-4H-1-benzopyran-4-one inhibits the reaction [DEFA1 protein results in increased phosphorylation of GSK3B protein] (PMID 19814765)
- 2-(4-morpholinyl)-8-phenyl-4H-1-benzopyran-4-one inhibits the reaction [DEFA2 protein results in increased phosphorylation of GSK3B protein] (PMID 19814765)
- 2-(4-morpholinyl)-8-phenyl-4H-1-benzopyran-4-one inhibits the reaction [Glucose affects the localization of DGKD protein alternative form] (PMID 22974639)
- 2-(4-morpholinyl)-8-phenyl-4H-1-benzopyran-4-one inhibits the reaction [Particulate Matter results in increased expression of DNMT3B protein] (PMID 26942697)
- 2-(4-morpholinyl)-8-phenyl-4H-1-benzopyran-4-one inhibits the reaction [DPP3 protein results in increased expression of NQO1 protein] (PMID 17360324)
- 2-(4-morpholinyl)-8-phenyl-4H-1-benzopyran-4-one affects the reaction [1-Methyl-4-phenylpyridinium affects the expression of DYNC1H1 mRNA] (PMID 12710931)
- 2-(4-morpholinyl)-8-phenyl-4H-1-benzopyran-4-one promotes the reaction [1-Methyl-4-phenylpyridinium results in increased expression of EEF1A2 protein] (PMID 37051183)
- 2-(4-morpholinyl)-8-phenyl-4H-1-benzopyran-4-one inhibits the reaction [arsenite results in increased expression of and results in increased secretion of EGF protein] (PMID 36343453)
- 2-(4-morpholinyl)-8-phenyl-4H-1-benzopyran-4-one inhibits the reaction [cyadox results in increased expression of EGF] (PMID 30265530)
- 2-(4-morpholinyl)-8-phenyl-4H-1-benzopyran-4-one inhibits the reaction [EGF protein affects the localization of FOXO3 protein] (PMID 26470790)
- 2-(4-morpholinyl)-8-phenyl-4H-1-benzopyran-4-one inhibits the reaction [EGF protein inhibits the reaction [Berberine results in decreased activity of MMP2 protein]] (PMID 33325633)
- 2-(4-morpholinyl)-8-phenyl-4H-1-benzopyran-4-one inhibits the reaction [EGF protein inhibits the reaction [Berberine results in decreased activity of MMP9 protein]] (PMID 33325633)
- 2-(4-morpholinyl)-8-phenyl-4H-1-benzopyran-4-one inhibits the reaction [EGF protein results in decreased expression of and results in decreased secretion of KLK3 protein] (PMID 16472761)
- 2-(4-morpholinyl)-8-phenyl-4H-1-benzopyran-4-one inhibits the reaction [EGF protein results in increased expression of MMP9 protein] (PMID 27087131, 27634460)
- 2-(4-morpholinyl)-8-phenyl-4H-1-benzopyran-4-one inhibits the reaction [EGF protein results in increased expression of VEGFA mRNA] (PMID 15040022)
- 2-(4-morpholinyl)-8-phenyl-4H-1-benzopyran-4-one inhibits the reaction [EGF protein results in increased phosphorylation of JUN protein] (PMID 27087131)
- 2-(4-morpholinyl)-8-phenyl-4H-1-benzopyran-4-one inhibits the reaction [EGF protein results in increased phosphorylation of MAPK1 protein] (PMID 26109002)
- 2-(4-morpholinyl)-8-phenyl-4H-1-benzopyran-4-one inhibits the reaction [EGF protein results in increased phosphorylation of MAPK3 protein] (PMID 26109002)
- 2-(4-morpholinyl)-8-phenyl-4H-1-benzopyran-4-one inhibits the reaction [EGF protein results in increased phosphorylation of PTK2 protein] (PMID 26109002)
- 2-(4-morpholinyl)-8-phenyl-4H-1-benzopyran-4-one inhibits the reaction [EGF protein results in increased phosphorylation of RELA protein] (PMID 27087131, 27634460)
- 2-(4-morpholinyl)-8-phenyl-4H-1-benzopyran-4-one inhibits the reaction [Hydrogen Peroxide results in increased expression of EGF] (PMID 30265530)
- 2-(4-morpholinyl)-8-phenyl-4H-1-benzopyran-4-one inhibits the reaction [NTS protein results in increased phosphorylation of and results in increased activity of EGFR protein] (PMID 15177934)
- 2-(4-morpholinyl)-8-phenyl-4H-1-benzopyran-4-one inhibits the reaction [arsenite results in increased phosphorylation of EIF4E protein] (PMID 12781867)
- 2-(4-morpholinyl)-8-phenyl-4H-1-benzopyran-4-one inhibits the reaction [IGF1 protein results in increased phosphorylation of EIF4EBP1 protein] (PMID 12569580)
- [Sirolimus co-treated with 2-(4-morpholinyl)-8-phenyl-4H-1-benzopyran-4-one] results in decreased phosphorylation of EIF4EBP1 protein (PMID 18622747)
- 2-(4-morpholinyl)-8-phenyl-4H-1-benzopyran-4-one inhibits the reaction [Tetradecanoylphorbol Acetate results in increased phosphorylation of EIF4G1 protein] (PMID 12781867)
- 2-(4-morpholinyl)-8-phenyl-4H-1-benzopyran-4-one inhibits the reaction [cobaltous chloride results in increased expression of EPAS1 protein] (PMID 23958427)
- 2-(4-morpholinyl)-8-phenyl-4H-1-benzopyran-4-one inhibits the reaction [Oxygen deficiency results in increased expression of EPAS1 protein] (PMID 23958427)
- 2-(4-morpholinyl)-8-phenyl-4H-1-benzopyran-4-one inhibits the reaction [EPO protein results in increased abundance of Nitrites] (PMID 23384249)
- 2-(4-morpholinyl)-8-phenyl-4H-1-benzopyran-4-one inhibits the reaction [[lysophosphatidic acid co-treated with KITLG protein co-treated with EPO protein] results in increased expression of TFRC protein] (PMID 21915944)
- 2-(4-morpholinyl)-8-phenyl-4H-1-benzopyran-4-one inhibits the reaction [ERBB2 results in decreased susceptibility to Cisplatin] (PMID 21712253)
- 2-(4-morpholinyl)-8-phenyl-4H-1-benzopyran-4-one inhibits the reaction [ERBB2 results in decreased susceptibility to Doxorubicin] (PMID 21712253)
